A KEGG ortholog group

Name of this ortholog: uncharacterized protein
KEGG ortholog K07006

Genes in model organisms
Mycobacterium tuberculosis H37Rv: Rv2061c
Pseudomonas aeruginosa PAO1: PA3036
